Diatom colony associated dsRNA virus coat protein
KEGG ortholog K27054
Symbol: gp1
